Organism: Bos taurus
Type: enzyme
General function: Amino acid transport and metabolism

## Associated metabolites
trans-Aconitic acid

Protein: MGC139164 protein (gene MGC139164, UniProt A6QNP6, BMDBP01639)